# Axin-PP2A A-PP2A C-GSK3-beta-beta-catenin complex

Organism: Homo sapiens

## Subunits
Axin-1 (AXIN1, UniProt O15169). Component of the beta-catenin destruction complex required for regulating CTNNB1 levels through phosphorylation and ubiquitination, and modulating Wnt-signaling. Controls dorsoventral patterning via two opposing effects; down-regulates CTNNB1 to inhibit the Wnt signaling pathway and ventralize embryos, but also dorsalizes embryos by activating a Wnt-independent JNK signaling pathway. In Wnt signaling, probably facilitates the phosphorylation of CTNNB1 and APC by GSK3B. Likely to function as a tumor suppressor. Facilitates the phosphorylation of TP53 by HIPK2 upon ultraviolet irradiation. Enhances TGF-beta signaling by recruiting the RNF111 E3 ubiquitin ligase and promoting the degradation of inhibitory SMAD7. Also component of the AXIN1-HIPK2-TP53 complex which controls cell growth, apoptosis and development.
Catenin beta-1 (CTNNB1, UniProt P35222). Involved in signal transduction through the Wnt pathway. Nuclear beta-catenin it involved in transcriptional regulation by association with transcription factors of the TCF/LEF family
Glycogen synthase kinase-3 beta (GSK3B, UniProt P49841), EC 2.7.11.26; 2.7.11.1. Participates in the Wnt signaling pathway. Implicated in the hormonal control of several regulatory proteins including glycogen synthase, MYB and the transcription factor JUN. Phosphorylates JUN at sites proximal to its DNA-binding domain, thereby reducing its affinity for DNA. Phosphorylates MUC1 in breast cancer cells, and decreases the interaction of MUC1 with CTNNB1/beta-catenin. Phosphorylates CTNNB1/beta-catenin. Phosphorylates SNAI1
Serine/threonine-protein phosphatase 2A 56 kDa regulatory subunit alpha isoform (PPP2R5A, UniProt Q15172). The B regulatory subunit might modulate substrate selectivity and catalytic activity, and also might direct the localization of the catalytic enzyme to a particular subcellular compartment.